Ahsg: innate immunity interactions
Curated in InnateDB. Organism: Mus musculus.

- Ahsg interacts with Tlr4 (physical association). two hybrid, PMID 22842477